Organism: Vicia faba (Broad bean) (Faba vulgaris)

Member: Glucose-1-phosphate adenylyltransferase small subunit 1, chloroplastic, gene AGPC, UniProt P52416, EC 2.7.7.27
  alpha-D-glucose 1-phosphate + ATP + H(+) = ADP-alpha-D-glucose + diphosphate [RHEA:12120]
  Regulation: Activated by 3'phosphoglycerate, inhibited by orthophosphate. Allosteric regulation.
  Location: Plastid, chloroplast
Member: Glucose-1-phosphate adenylyltransferase small subunit 2, chloroplastic, gene AGPP, UniProt P52417, EC 2.7.7.27
  alpha-D-glucose 1-phosphate + ATP + H(+) = ADP-alpha-D-glucose + diphosphate [RHEA:12120]
  Regulation: Activated by 3'phosphoglycerate, inhibited by orthophosphate. Allosteric regulation.
  Location: Plastid, chloroplast
  Function: This protein plays a role in synthesis of starch. It catalyzes the synthesis of the activated glycosyl donor, ADP-glucose from Glc-1-P and ATP.

Pathway: starch biosynthesis (glycan biosynthesis) in Vicia faba (Broad bean) (Faba vulgaris).
